Left side:
- L-histidyl-[RNA ligase]: GENERIC:17427; reactive part L-histidine residue (CHEBI:29979)
- GTP [GTP(4−)]: CHEBI:37565; formula C10H12N5O14P3, charge -4; SMILES Nc1nc2c(ncn2[C@@H]2O[C@H](COP(=O)([O-])OP(=O)([O-])OP(=O)([O-])[O-])[C@@H](O)[C@H]2O)c(=O)[nH]1
Right side:
- N(pros)-(5'-guanosyl-phosphono)-L-histidyl-[RNA ligase]: GENERIC:17425; reactive part N(pros)-(5'-guanosyl-phosphono)-L-histidine residue (CHEBI:176906)
- diphosphate [diphosphate(3−)]: CHEBI:33019; formula HO7P2, charge -3; SMILES O=P([O-])([O-])OP(=O)([O-])O
Reaction SMILES (left to right): *N[C@@H](CC1=CNC=N1)C(*)=O.NC1=NC2=C(N=CN2[C@@H]2O[C@H](COP(=O)([O-])OP(=O)([O-])OP(=O)([O-])[O-])[C@@H](O)[C@H]2O)C(=O)N1>>*N[C@@H](CC1=CN(P(=O)([O-])OC[C@H]2O[C@@H](N3/C=N\C4=C3N=C(N)NC4=O)[C@H](O)[C@@H]2O)C=N1)C(*)=O.O=P([O-])([O-])OP(=O)([O-])O
Status: approved, chemically balanced.

Enzymes curated in Swiss-Prot (17 proteins, 13 organisms):
- Caenorhabditis elegans: rtcb-1, RNA-splicing ligase rtcb-1 (P90838; physiological direction left-to-right; experimental; PMID:25366321, PMID:25429148)
- Homo sapiens (Human): TSLIG1, tRNA splicing ligase complex subunit 1 (Q8IWT0; physiological direction left-to-right; experimental; PMID:24870230, PMID:38493148); RTCB, RNA-splicing ligase RTCB (Q9Y3I0; physiological direction left-to-right; experimental; PMID:24870230, PMID:38493148)
- Bos taurus (Bovine): TSLIG1, tRNA splicing ligase complex subunit 1 (Q2YDE7; physiological direction left-to-right; by similarity); RTCB, RNA-splicing ligase RTCB (Q5E9T9; physiological direction left-to-right; by similarity)
- Danio rerio (Zebrafish) (Brachydanio rerio): zbtb8os, tRNA-splicing ligase-activating factor archease (Q566V0; physiological direction left-to-right; by similarity); rtcb, RNA-splicing ligase RTCB (Q6NZS4; physiological direction left-to-right; by similarity)
- Drosophila melanogaster (Fruit fly): RtcB, RNA-splicing ligase RtcB (Q9VIW7; physiological direction left-to-right; by similarity)
- Macaca fascicularis (Crab-eating macaque) (Cynomolgus monkey): RTCB, RNA-splicing ligase RTCB (Q4R6X4; physiological direction left-to-right; by similarity)
- Mus musculus (Mouse): Tslig1, tRNA splicing ligase complex subunit 1 (Q505B7; physiological direction left-to-right; by similarity); Rtcb, RNA-splicing ligase RTCB (Q99LF4; physiological direction left-to-right; by similarity)
- Papio anubis (Olive baboon): RTCB, RNA-splicing ligase RTCB (A9CB42; physiological direction left-to-right; by similarity)
- Plasmodium berghei (strain Anka): RTCB, RNA-splicing ligase RTCB (Q4YUZ9; physiological direction left-to-right; by similarity)
- Plasmodium falciparum (isolate 3D7): RTCB, RNA-splicing ligase RTCB (Q8IIU6; physiological direction left-to-right; by similarity)
- Rattus norvegicus (Rat): Rtcb, RNA-splicing ligase RTCB (Q6AYT3; physiological direction left-to-right; by similarity)
- Sus scrofa (Pig): RTCB, RNA-splicing ligase RTCB (Q19PY3; physiological direction left-to-right; by similarity)
- Xenopus tropicalis (Western clawed frog) (Silurana tropicalis): rtcb, RNA-splicing ligase RTCB (Q561P3; physiological direction left-to-right; by similarity)

Literature: PMID:24218597, PMID:21757685, PMID:26385509, PMID:26858100, PMID:22320833, PMID:21224389, PMID:22045815, PMID:22474365, PMID:22730297

These participants make up RHEA:68084: L-histidyl-[RNA ligase] + GTP = N(pros)-(5'-guanosyl-phosphono)-L-histidyl-[RNA ligase] + diphosphate
Cross-references: EcoCyc RXN-17935; MetaCyc RXN-17935
Comment: RHEA:68084 part of RHEA:68076 RHEA:68084 part of RHEA:68080
